Kinetic measurements of one enzymatic reaction (part 2 of 2)
Rattus norvegicus: 6-phosphofructo-2-kinase (EC 2.7.1.105), Pfkfb4 (P25114). Source: The active sites of fructose 6-phosphate,2-kinase: fructose-2, 6-bisphosphatase from rat testis. Roles of Asp-128, Thr-52, Thr-130, Asn-73, and Tyr-197 (PMID 9065453).
  ATP + D-Fructose 6-phosphate => ADP + D-Fructose 2,6-bisphosphate; tissue testis; recombinant; pH 7.5, 30 °C; Km(D-Fructose 6-phosphate) 4e-05 M, Km(ATP) 0.0001 M, kcat/Km(D-Fructose 6-phosphate) 1800 M^-1 s^-1, kcat/Km(ATP) 730 M^-1 s^-1, kcat 0.073 s^-1, concentration(ATP) 1e-05 to 0.0005 M, concentration(D-Fructose 6-phosphate) 4e-06 to 0.0002 M
  ATP + D-Fructose 6-phosphate => ADP + D-Fructose 2,6-bisphosphate; tissue testis; concentration(ATP) 1.9e-05 to 0.00095 M, kcat/Km(D-Fructose 6-phosphate) 1400 M^-1 s^-1, kcat/Km(ATP) 790 M^-1 s^-1, Km(D-Fructose 6-phosphate) 0.00011 M, concentration(D-Fructose 6-phosphate) 1.1e-05 to 0.00055 M, Km(ATP) 0.00019 M, kcat 0.15 s^-1
  D-Fructose 6-phosphate + ATP => D-Fructose 2,6-bisphosphate + ADP; tissue testis; Km(ATP) 0.0029 M, kcat/Km(D-Fructose 6-phosphate) 0.74 M^-1 s^-1, Km(D-Fructose 6-phosphate) 0.005 M, concentration(ATP) 0.00029 to 0.0145 M, kcat/Km(ATP) 1.3 M^-1 s^-1, kcat 0.0037 s^-1, concentration(D-Fructose 6-phosphate) 0.0005 to 0.025 M
  D-Fructose 6-phosphate + ATP => ADP + D-Fructose 2,6-bisphosphate; tissue testis; Km(ATP) 0.025 M, concentration(ATP) 0.0025 to 0.125 M, kcat/Km(ATP) 0.12 M^-1 s^-1, kcat 0.0031 s^-1, kcat/Km(D-Fructose 6-phosphate) 2.4 M^-1 s^-1, Km(D-Fructose 6-phosphate) 0.0013 M, concentration(D-Fructose 6-phosphate) 0.00013 to 0.0065 M
  D-Fructose 6-phosphate + ATP => ADP + D-Fructose 2,6-bisphosphate; tissue testis; concentration(D-Fructose 6-phosphate) 0.0008 to 0.04 M, Km(D-Fructose 6-phosphate) 0.008 M, Km(ATP) 0.0075 M, kcat 0.0092 s^-1, kcat/Km(D-Fructose 6-phosphate) 1.2 M^-1 s^-1, kcat/Km(ATP) 1.2 M^-1 s^-1, concentration(ATP) 0.00075 to 0.0375 M
  D-Fructose 6-phosphate + ATP => D-Fructose 2,6-bisphosphate + ADP; tissue testis; concentration(D-Fructose 6-phosphate) 0.00045 to 0.0225 M, kcat/Km(ATP) 0.28 M^-1 s^-1, Km(D-Fructose 6-phosphate) 0.0045 M, concentration(ATP) 0.00022 to 0.011 M, kcat/Km(D-Fructose 6-phosphate) 0.14 M^-1 s^-1, Km(ATP) 0.0022 M, kcat 0.00061 s^-1
  D-Fructose 6-phosphate + ATP => ADP + D-Fructose 2,6-bisphosphate; tissue testis; kcat/Km(ATP) 110 M^-1 s^-1, Km(D-Fructose 6-phosphate) 0.0084 M, Km(ATP) 0.0013 M, concentration(D-Fructose 6-phosphate) 0.00084 to 0.042 M, kcat/Km(D-Fructose 6-phosphate) 17 M^-1 s^-1, concentration(ATP) 0.00013 to 0.0065 M, kcat 0.14 s^-1
  ATP + D-Fructose 6-phosphate => D-Fructose 2,6-bisphosphate + ADP; tissue testis; kcat/Km(D-Fructose 6-phosphate) 250 M^-1 s^-1, concentration(ATP) 1.6e-05 to 0.0008 M, kcat 0.07 s^-1, kcat/Km(ATP) 440 M^-1 s^-1, concentration(D-Fructose 6-phosphate) 2.8e-05 to 0.0014 M, Km(ATP) 0.00016 M, Km(D-Fructose 6-phosphate) 0.00028 M
  ATP + D-Fructose 6-phosphate => D-Fructose 2,6-bisphosphate + ADP; tissue testis; kcat 0.046 s^-1, concentration(ATP) 3e-06 to 0.00015 M, Km(ATP) 3e-05 M, kcat/Km(D-Fructose 6-phosphate) 230 M^-1 s^-1, Km(D-Fructose 6-phosphate) 0.0002 M, concentration(D-Fructose 6-phosphate) 2e-05 to 0.001 M, kcat/Km(ATP) 1500 M^-1 s^-1
  D-Fructose 6-phosphate + ATP => D-Fructose 2,6-bisphosphate + ADP; tissue testis; Km(D-Fructose 6-phosphate) 0.014 M, kcat/Km(D-Fructose 6-phosphate) 6.6 M^-1 s^-1, concentration(ATP) 0.00014 to 0.007 M, kcat/Km(ATP) 66 M^-1 s^-1, kcat 0.092 s^-1, concentration(D-Fructose 6-phosphate) 0.0014 to 0.07 M, Km(ATP) 0.0014 M
  D-Fructose 6-phosphate + ATP => ADP + D-Fructose 2,6-bisphosphate; tissue testis; Km(D-Fructose 6-phosphate) 0.0053 M, kcat/Km(ATP) 93 M^-1 s^-1, concentration(ATP) 4e-05 to 0.002 M, Km(ATP) 0.0004 M, kcat/Km(D-Fructose 6-phosphate) 7 M^-1 s^-1, kcat 0.037 s^-1, concentration(D-Fructose 6-phosphate) 0.00053 to 0.0265 M
  ATP + D-Fructose 6-phosphate => D-Fructose 2,6-bisphosphate + ADP; tissue testis; kcat/Km(D-Fructose 6-phosphate) 0.34 M^-1 s^-1, concentration(D-Fructose 6-phosphate) 0.0024 to 0.12 M, concentration(ATP) 9e-06 to 0.00045 M, Km(D-Fructose 6-phosphate) 0.024 M, Km(ATP) 9e-05 M, kcat/Km(ATP) 91 M^-1 s^-1, kcat 0.0082 s^-1
  D-Fructose 6-phosphate + ATP => D-Fructose 2,6-bisphosphate + ADP; tissue testis; Km(ATP) 0.0006 M, kcat/Km(ATP) 140 M^-1 s^-1, kcat/Km(D-Fructose 6-phosphate) 30 M^-1 s^-1, Km(D-Fructose 6-phosphate) 0.0028 M, kcat 0.083 s^-1, concentration(D-Fructose 6-phosphate) 0.00028 to 0.014 M, concentration(ATP) 6e-05 to 0.003 M
  ATP + D-Fructose 6-phosphate => ADP + D-Fructose 2,6-bisphosphate; tissue testis; kcat/Km(ATP) 12 M^-1 s^-1, Km(ATP) 0.0019 M, concentration(ATP) 0.00019 to 0.0095 M, kcat 0.023 s^-1
  ATP + D-Fructose 6-phosphate => ADP + D-Fructose 2,6-bisphosphate; tissue testis; inhibited by 2'(3')-O-(N-Methylanthraniloyl)-ATP; rate law Competitive inhibition; recombinant; pH 7.5, 30 °C; concentration(D-Fructose 6-phosphate) 0.002 M, Ki(2'(3')-O-(N-Methylanthraniloyl)-ATP) 8.2e-07 M
  D-Fructose 6-phosphate + ATP => ADP + D-Fructose 2,6-bisphosphate; tissue testis; inhibited by 2'(3')-O-(N-Methylanthraniloyl)-ATP; rate law Noncompetitive inhibition; recombinant; pH 7.5, 30 °C; Ki(2'(3')-O-(N-Methylanthraniloyl)-ATP) 2.8e-06 M, concentration(ATP) 0.002 M
Rattus norvegicus: 6-phosphofructo-2-kinase (EC 2.7.1.105), Pfkfb2 (Q9JJH5). Source: Expression and regulation of 6-phosphofructo-2-kinase/fructose-2,6-bisphosphatase isoenzymes white adipose tissue (PMID 10092861).
  D-Fructose 6-phosphate + ATP => ADP + D-Fructose 2,6-bisphosphate; tissue white adipose tissue; pH 7.1, 30 °C; concentration(ATP) 0.005 M, concentration(D-Fructose 6-phosphate) 0 to 0.002 M, Km(D-Fructose 6-phosphate) 4.8e-05 M, Vmax 4.5e-08 ± 6.667e-09 mol s^-1 g^-1
  D-Fructose 6-phosphate + ATP => D-Fructose 2,6-bisphosphate + ADP; tissue white adipose tissue; pH 7.1, 30 °C; Km(D-Fructose 6-phosphate) 4.5e-05 M, Vmax 3e-08 ± 8.333e-09 mol s^-1 g^-1, concentration(ATP) 0.005 M, concentration(D-Fructose 6-phosphate) 0 to 0.002 M
Rattus norvegicus: 6-phosphofructokinase (EC 2.7.1.11).
  ATP + D-Fructose 6-phosphate => ADP + D-Fructose 2,6-bisphosphate; pH 7.4, 37 °C; concentration(ATP) 0.001 M, Km(D-Fructose 6-phosphate) 0.00095 M
  ATP + D-Fructose 6-phosphate => ADP + D-Fructose 2,6-bisphosphate; pH 7.4, 37 °C; concentration(ATP) 0.001 M, Km(D-Fructose 6-phosphate) 0.00015 M
  D-Fructose 6-phosphate + ATP => ADP + D-Fructose 2,6-bisphosphate; pH 7.4, 37 °C; concentration(ATP) 0.001 M, Km(D-Fructose 6-phosphate) 0.00035 M, concentration(AMP) 0.001 M
  D-Fructose 6-phosphate + ATP => ADP + D-Fructose 2,6-bisphosphate; pH 7.4, 37 °C; concentration(ATP) 0.001 M, concentration(D-Fructose 2,6-bisphosphate) 1e-06 M, Km(D-Fructose 6-phosphate) 9e-05 M
  ATP + D-Fructose 6-phosphate => ADP + D-Fructose 2,6-bisphosphate; pH 7.4, 37 °C; Km(D-Fructose 6-phosphate) 6e-05 M, concentration(ATP) 0.001 M, concentration(D-Fructose 2,6-bisphosphate) 1e-06 M
  ATP + D-Fructose 6-phosphate => ADP + D-Fructose 2,6-bisphosphate; pH 7.4, 37 °C; concentration(ATP) 0.001 M, concentration(D-Fructose 2,6-bisphosphate) 1e-06 M, Km(D-Fructose 6-phosphate) 0.00015 M
  D-Fructose 6-phosphate + ATP => D-Fructose 2,6-bisphosphate + ADP; pH 7.4, 37 °C; Km(ATP) 3e-05 M, concentration(D-Fructose 6-phosphate) 0.002 M
  ATP + D-Fructose 6-phosphate => D-Fructose 2,6-bisphosphate + ADP; pH 7.4, 37 °C; Km(ATP) 2e-05 M, concentration(D-Fructose 6-phosphate) 0.002 M
  D-Fructose 6-phosphate + ATP => D-Fructose 2,6-bisphosphate + ADP; pH 7.4, 37 °C; concentration(D-Fructose 6-phosphate) 0.005 M, Km(ATP) 3e-05 M
  D-Fructose 6-phosphate + ATP => D-Fructose 2,6-bisphosphate + ADP; pH 7.4, 37 °C; Km(ATP) 3e-05 M, concentration(D-Fructose 6-phosphate) 0.005 M
  D-Fructose 6-phosphate + ATP => D-Fructose 2,6-bisphosphate + ADP; pH 7.4, 37 °C; Ki(ATP) 0.0015 M, concentration(D-Fructose 6-phosphate) 0.0002 M
  ATP + D-Fructose 6-phosphate => ADP + D-Fructose 2,6-bisphosphate; pH 7.4, 37 °C; concentration(D-Fructose 6-phosphate) 0.0002 M, Ki(ATP) 0.0018 M
  ATP + D-Fructose 6-phosphate => ADP + D-Fructose 2,6-bisphosphate; pH 7.4, 37 °C; Ki(ATP) 0.0075 M, concentration(D-Fructose 6-phosphate) 0.002 M, concentration(AMP) 0.001 M
  D-Fructose 6-phosphate + ATP => ADP + D-Fructose 2,6-bisphosphate; pH 7.4, 37 °C; concentration(D-Fructose 6-phosphate) 0.002 M, Ki(ATP) 0.0068 M
  D-Fructose 6-phosphate + ATP => D-Fructose 2,6-bisphosphate + ADP; pH 7.4, 37 °C; Ki(ATP) 0.026 M, concentration(D-Fructose 6-phosphate) 0.005 M
  ATP + D-Fructose 6-phosphate => D-Fructose 2,6-bisphosphate + ADP; pH 7.4, 37 °C; concentration(D-Fructose 6-phosphate) 0.005 M, Ki(ATP) 0.026 M
  ATP + D-Fructose 6-phosphate => D-Fructose 2,6-bisphosphate + ADP; pH 7.4, 37 °C; concentration(D-Fructose 6-phosphate) 0.005 M, Ki(ATP) 0.024 M
  D-Fructose 6-phosphate + ATP => D-Fructose 2,6-bisphosphate + ADP; pH 7.4, 37 °C; concentration(AMP) 0.001 M, Ki(ATP) 0.0075 M, concentration(D-Fructose 6-phosphate) 0.0002 M
  D-Fructose 6-phosphate + ATP => ADP + D-Fructose 2,6-bisphosphate; pH 7.4, 37 °C; concentration(D-Fructose 6-phosphate) 0.0002 M, Ki(ATP) 0.0035 M, concentration(AMP) 0.001 M
  D-Fructose 6-phosphate + ATP => D-Fructose 2,6-bisphosphate + ADP; pH 7.4, 37 °C; concentration(D-Fructose 6-phosphate) 0.002 M, Ki(ATP) 0.032 M
  D-Fructose 6-phosphate + ATP => ADP + D-Fructose 2,6-bisphosphate; pH 7.4, 37 °C; concentration(D-Fructose 6-phosphate) 0.002 M, Ki(ATP) 0.014 M
  D-Fructose 6-phosphate + ATP => D-Fructose 2,6-bisphosphate + ADP; pH 7.4, 37 °C; concentration(D-Fructose 2,6-bisphosphate) 1e-06 M, Ki(ATP) 0.0035 M, concentration(D-Fructose 6-phosphate) 0.0002 M
  ATP + D-Fructose 6-phosphate => D-Fructose 2,6-bisphosphate + ADP; pH 7.4, 37 °C; concentration(D-Fructose 6-phosphate) 0.0002 M, Ki(ATP) 0.016 M, concentration(D-Fructose 2,6-bisphosphate) 1e-06 M
  ATP + D-Fructose 6-phosphate => D-Fructose 2,6-bisphosphate + ADP; pH 7.4, 37 °C; concentration(D-Fructose 6-phosphate) 0.0002 M, concentration(D-Fructose 2,6-bisphosphate) 1e-06 M, Ki(ATP) 0.0032 M
  ATP + D-Fructose 6-phosphate => D-Fructose 2,6-bisphosphate + ADP; pH 7.4, 37 °C; concentration(D-Fructose 6-phosphate) 0.002 M, concentration(D-Fructose 2,6-bisphosphate) 1e-06 M, Ki(ATP) 0.044 M
  ATP + D-Fructose 6-phosphate => ADP + D-Fructose 2,6-bisphosphate; pH 7.4, 37 °C; concentration(D-Fructose 6-phosphate) 0.002 M, concentration(D-Fructose 2,6-bisphosphate) 1e-06 M, Ki(ATP) 0.015 M
  D-Fructose 6-phosphate + ATP => D-Fructose 2,6-bisphosphate + ADP; pH 7.4, 37 °C; concentration(D-Fructose 6-phosphate) 0.0002 M, concentration(ATP) 0.001 M, Ki(Citrate) 4e-05 M
  ATP + D-Fructose 6-phosphate => ADP + D-Fructose 2,6-bisphosphate; pH 7.4, 37 °C; concentration(ATP) 0.001 M, Ki(Citrate) 4e-05 M, concentration(D-Fructose 6-phosphate) 0.0002 M
  ATP + D-Fructose 6-phosphate => ADP + D-Fructose 2,6-bisphosphate; pH 7.4, 37 °C; Ki(Citrate) 5e-05 M, concentration(D-Fructose 6-phosphate) 0.0002 M, concentration(ATP) 0.001 M
  ATP + D-Fructose 6-phosphate => ADP + D-Fructose 2,6-bisphosphate; pH 7.4, 37 °C; concentration(D-Fructose 6-phosphate) 0.002 M, concentration(ATP) 0.001 M, Ki(Citrate) 0.00038 M
  ATP + D-Fructose 6-phosphate => D-Fructose 2,6-bisphosphate + ADP; pH 7.4, 37 °C; concentration(ATP) 0.001 M, concentration(D-Fructose 6-phosphate) 0.002 M, Ki(Citrate) 0.00035 M
  D-Fructose 6-phosphate + ATP => ADP + D-Fructose 2,6-bisphosphate; pH 7.4, 37 °C; concentration(D-Fructose 6-phosphate) 0.005 M, concentration(ATP) 0.001 M, Ki(Citrate) 0.0007 M
  D-Fructose 6-phosphate + ATP => D-Fructose 2,6-bisphosphate + ADP; pH 7.4, 37 °C; concentration(D-Fructose 6-phosphate) 0.005 M, concentration(ATP) 0.001 M, Ki(Citrate) 0.015 M
  ATP + D-Fructose 6-phosphate => D-Fructose 2,6-bisphosphate + ADP; pH 7.4, 37 °C; Ki(Citrate) 0.00075 M, concentration(ATP) 0.001 M, concentration(D-Fructose 6-phosphate) 0.005 M
  D-Fructose 6-phosphate + ATP => D-Fructose 2,6-bisphosphate + ADP; pH 7.4, 37 °C; Ki(Citrate) 0.00028 M, concentration(D-Fructose 6-phosphate) 0.0002 M, concentration(ATP) 0.001 M
  ATP + D-Fructose 6-phosphate => ADP + D-Fructose 2,6-bisphosphate; pH 7.4, 37 °C; concentration(D-Fructose 6-phosphate) 0.0002 M, Ki(Citrate) 0.00025 M, concentration(ATP) 0.001 M
  ATP + D-Fructose 6-phosphate => D-Fructose 2,6-bisphosphate + ADP; pH 7.4, 37 °C; concentration(ATP) 0.001 M, Ki(Citrate) 0.004 M, concentration(D-Fructose 6-phosphate) 0.002 M
  ATP + D-Fructose 6-phosphate => D-Fructose 2,6-bisphosphate + ADP; pH 7.4, 37 °C; concentration(D-Fructose 6-phosphate) 0.002 M, concentration(ATP) 0.001 M, Ki(Citrate) 0.00085 M
  ATP + D-Fructose 6-phosphate => ADP + D-Fructose 2,6-bisphosphate; pH 7.4, 37 °C; Ki(Citrate) 0.0018 M, concentration(ATP) 0.001 M, concentration(D-Fructose 6-phosphate) 0.002 M
  D-Fructose 6-phosphate + ATP => ADP + D-Fructose 2,6-bisphosphate; pH 7.4, 37 °C; concentration(D-Fructose 6-phosphate) 0.0002 M, concentration(ATP) 0.001 M, concentration(D-Fructose 2,6-bisphosphate) 1e-06 M, Ki(Citrate) 0.00065 M
  ATP + D-Fructose 6-phosphate => D-Fructose 2,6-bisphosphate + ADP; pH 7.4, 37 °C; concentration(D-Fructose 2,6-bisphosphate) 1e-06 M, concentration(D-Fructose 6-phosphate) 0.002 M, Ki(Citrate) 0.0035 M, concentration(ATP) 0.001 M
  D-Fructose 6-phosphate + ATP => D-Fructose 2,6-bisphosphate + ADP; pH 7.4, 37 °C; concentration(ATP) 0.001 M, concentration(D-Fructose 2,6-bisphosphate) 1e-06 M, concentration(D-Fructose 6-phosphate) 0.002 M, Ki(Citrate) 0.0042 M
Rattus norvegicus: 6-phosphofructokinase (EC 2.7.1.11), Pfkl (P30835). Source: Nature of the rat brain 6-Phosphofructo-1-kinase isozymes (PMID 3156853).
  D-Fructose 6-phosphate + ATP => ADP + D-Fructose 2,6-bisphosphate; tissue liver; inhibited by AMP; pH 7.4, 37 °C; concentration(AMP) 0.001 M, Ki(ATP) 0.002 M, concentration(D-Fructose 6-phosphate) 0.0002 M
  ATP + D-Fructose 6-phosphate => D-Fructose 2,6-bisphosphate + ADP; tissue liver; pH 7.4, 37 °C; Ki(ATP) 0.0095 M, concentration(D-Fructose 6-phosphate) 0.002 M
  D-Fructose 6-phosphate + ATP => ADP + D-Fructose 2,6-bisphosphate; tissue liver; inhibited by Citrate; pH 7.4, 37 °C; concentration(ATP) 0.001 M, concentration(D-Fructose 6-phosphate) 0.0002 M, Ki(Citrate) 0.0004 M
  ATP + D-Fructose 6-phosphate => ADP + D-Fructose 2,6-bisphosphate; tissue liver; inhibited by Citrate; pH 7.4, 37 °C; concentration(ATP) 0.001 M, concentration(D-Fructose 2,6-bisphosphate) 1e-06 M, concentration(D-Fructose 6-phosphate) 0.0002 M, Ki(Citrate) 0.0004 M
Rattus norvegicus: 6-phosphofructokinase (EC 2.7.1.11), Pfkm (P47858). Source: Nature of the rat brain 6-Phosphofructo-1-kinase isozymes (PMID 3156853).
  D-Fructose 6-phosphate + ATP => D-Fructose 2,6-bisphosphate + ADP; tissue muscle; inhibited by AMP; pH 7.4, 37 °C; Km(D-Fructose 6-phosphate) 6e-05 M, concentration(AMP) 0.001 M, concentration(ATP) 0.001 M
  D-Fructose 6-phosphate + ATP => D-Fructose 2,6-bisphosphate + ADP; tissue muscle; pH 7.4, 37 °C; Km(ATP) 3e-05 M, concentration(D-Fructose 6-phosphate) 0.005 M
  D-Fructose 6-phosphate + ATP => D-Fructose 2,6-bisphosphate + ADP; tissue muscle; pH 7.4, 37 °C; concentration(D-Fructose 6-phosphate) 0.0002 M, Ki(ATP) 0.0032 M
  D-Fructose 6-phosphate + ATP => ADP + D-Fructose 2,6-bisphosphate; tissue muscle; pH 7.4, 37 °C; concentration(D-Fructose 6-phosphate) 0.002 M, Ki(ATP) 0.014 M
  D-Fructose 6-phosphate + ATP => ADP + D-Fructose 2,6-bisphosphate; tissue muscle; inhibited by Citrate; pH 7.4, 37 °C; concentration(D-Fructose 6-phosphate) 0.002 M, Ki(Citrate) 0.00075 M, concentration(ATP) 0.001 M
  ATP + D-Fructose 6-phosphate => D-Fructose 2,6-bisphosphate + ADP; tissue muscle; inhibited by Citrate; pH 7.4, 37 °C; concentration(ATP) 0.001 M, concentration(D-Fructose 2,6-bisphosphate) 1e-06 M, Ki(Citrate) 0.004 M, concentration(D-Fructose 6-phosphate) 0.002 M
Rattus norvegicus: 6-phosphofructokinase (EC 2.7.1.11), Pfkp (P47860). Source: Nature of the rat brain 6-Phosphofructo-1-kinase isozymes (PMID 3156853).
  D-Fructose 6-phosphate + ATP => ADP + D-Fructose 2,6-bisphosphate; tissue brain; pH 7.4, 37 °C; Km(D-Fructose 6-phosphate) 0.00085 M, concentration(ATP) 0.001 M
  D-Fructose 6-phosphate + ATP => D-Fructose 2,6-bisphosphate + ADP; tissue brain; inhibited by AMP; pH 7.4, 37 °C; concentration(ATP) 0.001 M, concentration(AMP) 0.001 M, Km(D-Fructose 6-phosphate) 0.0002 M
  ATP + D-Fructose 6-phosphate => ADP + D-Fructose 2,6-bisphosphate; tissue brain; pH 7.4, 37 °C; concentration(D-Fructose 6-phosphate) 0.002 M, Km(ATP) 2e-05 M
  D-Fructose 6-phosphate + ATP => ADP + D-Fructose 2,6-bisphosphate; tissue brain; pH 7.4, 37 °C; concentration(D-Fructose 2,6-bisphosphate) 1e-06 M, concentration(D-Fructose 6-phosphate) 0.002 M, Ki(ATP) 0.017 M
  ATP + D-Fructose 6-phosphate => ADP + D-Fructose 2,6-bisphosphate; tissue brain; inhibited by Citrate; pH 7.4, 37 °C; Ki(Citrate) 0.00037 M, concentration(D-Fructose 2,6-bisphosphate) 1e-06 M, concentration(D-Fructose 6-phosphate) 0.0002 M, concentration(ATP) 0.001 M
Spinacia oleracea: 6-phosphofructo-2-kinase (EC 2.7.1.105), O64983. Source: Kinetic properties of bifunctional 6-phosphofructo-2-kinase/fructose-2,6-bisphosphatase from spinach leaves (PMID 11856361).
  D-Fructose 6-phosphate + ATP => ADP + D-Fructose 2,6-bisphosphate; tissue leaf; rate law Michaelis-Menten; recombinant; pH 7.8, 25 °C; Km(ATP) 0.00132 ± 0.0004 M, concentration(ATP) 1e-05 to 0.005 M, concentration(D-Fructose 6-phosphate) 0.002 M, Vmax 6.8e-08 ± 8.167e-09 katal g^-1
  D-Fructose 6-phosphate + ATP => ADP + D-Fructose 2,6-bisphosphate; tissue leaf; activated by Phosphate; rate law Michaelis-Menten; recombinant; pH 7.8, 25 °C; concentration(ATP) 1e-05 to 0.005 M, Vmax 1.912e-07 ± 1.65e-08 katal g^-1, Km(ATP) 0.00129 ± 0.00028 M, concentration(Phosphate) 0.0005 M, concentration(D-Fructose 6-phosphate) 0.002 M
  ATP + D-Fructose 6-phosphate => ADP + D-Fructose 2,6-bisphosphate; tissue leaf; activated by Phosphate; rate law Michaelis-Menten; recombinant; pH 7.8, 25 °C; Km(ATP) 0.0009 ± 0.00013 M, concentration(D-Fructose 6-phosphate) 0.002 M, concentration(Phosphate) 0.002 M, concentration(ATP) 1e-05 to 0.005 M, Vmax 2.075e-07 ± 1.033e-08 katal g^-1
  ATP + D-Fructose 6-phosphate => D-Fructose 2,6-bisphosphate + ADP; tissue leaf; activated by Phosphate; rate law Michaelis-Menten; recombinant; pH 7.8, 25 °C; Km(ATP) 0.00053 ± 0.00011 M, concentration(ATP) 1e-05 to 0.005 M, concentration(D-Fructose 6-phosphate) 0.002 M, concentration(Phosphate) 0.005 M, Vmax 2.193e-07 ± 1.367e-08 katal g^-1
  ATP + D-Fructose 6-phosphate => ADP + D-Fructose 2,6-bisphosphate; tissue leaf; rate law Michaelis-Menten; recombinant; pH 7.8, 25 °C; Vmax 2.35e-08 ± 3e-09 katal g^-1, concentration(ATP) 0.002 M, Km(D-Fructose 6-phosphate) 0.00141 ± 0.00047 M, concentration(D-Fructose 6-phosphate) 1e-05 to 0.005 M
  ATP + D-Fructose 6-phosphate => D-Fructose 2,6-bisphosphate + ADP; tissue leaf; activated by Phosphate; rate law Michaelis-Menten; recombinant; pH 7.8, 25 °C; concentration(ATP) 0.002 M, concentration(D-Fructose 6-phosphate) 1e-05 to 0.005 M, Km(D-Fructose 6-phosphate) 0.00092 ± 9e-05 M, Vmax 1.597e-07 ± 5.5e-09 katal g^-1, concentration(Phosphate) 0.0005 M
  ATP + D-Fructose 6-phosphate => D-Fructose 2,6-bisphosphate + ADP; tissue leaf; activated by Phosphate; rate law Michaelis-Menten; recombinant; pH 7.8, 25 °C; Km(D-Fructose 6-phosphate) 0.00055 ± 0.0001 M, concentration(Phosphate) 0.002 M, concentration(D-Fructose 6-phosphate) 1e-05 to 0.005 M, concentration(ATP) 0.002 M, Vmax 1.82e-07 ± 1.017e-08 katal g^-1
  ATP + D-Fructose 6-phosphate => ADP + D-Fructose 2,6-bisphosphate; tissue leaf; activated by Phosphate; rate law Michaelis-Menten; recombinant; pH 7.8, 25 °C; concentration(Phosphate) 0.005 M, Km(D-Fructose 6-phosphate) 0.00053 ± 9e-05 M, concentration(ATP) 0.002 M, Vmax 1.918e-07 ± 1e-08 katal g^-1, concentration(D-Fructose 6-phosphate) 1e-05 to 0.005 M
  ATP + D-Fructose 6-phosphate => ADP + D-Fructose 2,6-bisphosphate; tissue leaf; activated by Phosphate; inhibited by Diphosphate
  D-Fructose 6-phosphate + ATP => ADP + D-Fructose 2,6-bisphosphate; tissue leaf; activated by Phosphate; inhibited by Glycerol 3-phosphate
  ATP + D-Fructose 6-phosphate => ADP + D-Fructose 2,6-bisphosphate; tissue leaf; activated by Phosphate; inhibited by Phosphoenolpyruvate
  D-Fructose 6-phosphate + ATP => ADP + D-Fructose 2,6-bisphosphate; tissue leaf; activated by Phosphate; inhibited by 2-Phospho-D-glycerate
  ATP + D-Fructose 6-phosphate => D-Fructose 2,6-bisphosphate + ADP; tissue leaf; activated by Phosphate; inhibited by Glycerate 3-phosphate
  ATP + D-Fructose 6-phosphate => D-Fructose 2,6-bisphosphate + ADP; tissue leaf; activated by Phosphate; inhibited by Glycerone phosphate
  ATP + D-Fructose 6-phosphate => D-Fructose 2,6-bisphosphate + ADP; tissue leaf; activated by Phosphate; rate law Michaelis-Menten; recombinant; pH 7.8, 25 °C; concentration(ATP) 1e-05 to 0.005 M, Vmax 1.733e-07 ± 1.25e-08 katal g^-1, concentration(D-Fructose 6-phosphate) 0.002 M, Km(ATP) 0.00032 ± 9e-05 M, concentration(Phosphate) 0.002 M
  ATP + D-Fructose 6-phosphate => D-Fructose 2,6-bisphosphate + ADP; tissue leaf; activated by Phosphate; inhibited by Glycerate 3-phosphate; rate law Michaelis-Menten; recombinant; pH 7.8, 25 °C; concentration(D-Fructose 6-phosphate) 0.002 M, Km(ATP) 0.00041 ± 0.00016 M, concentration(ATP) 1e-05 to 0.005 M, concentration(Glycerate 3-phosphate) 0.0002 M, Vmax 1.042e-07 ± 1.217e-08 katal g^-1, concentration(Phosphate) 0.002 M
  ATP + D-Fructose 6-phosphate => ADP + D-Fructose 2,6-bisphosphate; tissue leaf; activated by Phosphate; inhibited by Glycerate 3-phosphate; rate law Michaelis-Menten; recombinant; pH 7.8, 25 °C; concentration(Glycerate 3-phosphate) 0.001 M, concentration(Phosphate) 0.002 M, concentration(ATP) 1e-05 to 0.005 M, concentration(D-Fructose 6-phosphate) 0.002 M, Vmax 6.483e-08 ± 6.333e-09 katal g^-1, Km(ATP) 0.00074 ± 0.00013 M
  ATP + D-Fructose 6-phosphate => ADP + D-Fructose 2,6-bisphosphate; tissue leaf; activated by Phosphate; rate law Michaelis-Menten; recombinant; pH 7.8, 25 °C; Km(D-Fructose 6-phosphate) 0.00096 ± 9e-05 M, Vmax 2.653e-07 ± 9e-09 katal g^-1, concentration(Phosphate) 0.002 M, concentration(ATP) 0.002 M, concentration(D-Fructose 6-phosphate) 1e-05 to 0.005 M
  D-Fructose 6-phosphate + ATP => ADP + D-Fructose 2,6-bisphosphate; tissue leaf; activated by Phosphate; inhibited by Glycerate 3-phosphate; rate law Michaelis-Menten; recombinant; pH 7.8, 25 °C; concentration(D-Fructose 6-phosphate) 1e-05 to 0.005 M, concentration(Phosphate) 0.002 M, concentration(ATP) 0.002 M, concentration(Glycerate 3-phosphate) 0.0002 M, Vmax 1.988e-07 ± 6.833e-09 katal g^-1, Km(D-Fructose 6-phosphate) 0.00102 ± 9e-05 M
  D-Fructose 6-phosphate + ATP => D-Fructose 2,6-bisphosphate + ADP; tissue leaf; activated by Phosphate; inhibited by Glycerate 3-phosphate; rate law Michaelis-Menten; recombinant; pH 7.8, 25 °C; concentration(D-Fructose 6-phosphate) 1e-05 to 0.005 M, concentration(ATP) 0.002 M, Vmax 7.083e-08 ± 5.667e-09 katal g^-1, concentration(Phosphate) 0.002 M, Km(D-Fructose 6-phosphate) 0.00236 ± 0.0004 M, concentration(Glycerate 3-phosphate) 0.001 M
  ATP + D-Fructose 6-phosphate => ADP + D-Fructose 2,6-bisphosphate; tissue leaf; activated by Phosphate; inhibited by Glycerate 3-phosphate; rate law Michaelis-Menten; recombinant; pH 7.8, 25 °C; concentration(Glycerate 3-phosphate) 0.0002 M, Vmax 1.167e-07 ± 6.333e-09 katal g^-1, Km(ATP) 0.00046 ± 8e-05 M, concentration(ATP) 0 to 0.005 M, concentration(Phosphate) 0.002 M, concentration(D-Fructose 6-phosphate) 0.002 M
  D-Fructose 6-phosphate + ATP => D-Fructose 2,6-bisphosphate + ADP; tissue leaf; activated by Phosphate; inhibited by Glycerate 3-phosphate; rate law Michaelis-Menten; recombinant; pH 7.8, 25 °C; concentration(Phosphate) 0.01 M, Km(ATP) 0.00034 ± 5e-05 M, concentration(D-Fructose 6-phosphate) 0.002 M, concentration(ATP) 0 to 0.005 M, Vmax 1.852e-07 ± 7e-09 katal g^-1, concentration(Glycerate 3-phosphate) 0.0002 M
  ATP + D-Fructose 6-phosphate => ADP + D-Fructose 2,6-bisphosphate; tissue leaf; activated by Phosphate; inhibited by Glycerate 3-phosphate; rate law Mixed inhibition; recombinant; pH 7.8, 25 °C; concentration(Glycerate 3-phosphate) 0 to 0.001 M, Ki(Glycerate 3-phosphate) 0.000182 ± 6.7e-05 M, concentration(ATP) 1e-05 to 0.005 M, concentration(Phosphate) 0.002 M, Ki(Glycerate 3-phosphate) 0.000517 ± 0.000133 M, concentration(D-Fructose 6-phosphate) 0.002 M
  D-Fructose 6-phosphate + ATP => ADP + D-Fructose 2,6-bisphosphate; tissue leaf; activated by Phosphate; inhibited by Glycerate 3-phosphate; rate law Mixed inhibition; recombinant; pH 7.8, 25 °C; Ki(Glycerate 3-phosphate) 0.000283 ± 0.000104 M, concentration(Glycerate 3-phosphate) 0 to 0.001 M, concentration(D-Fructose 6-phosphate) 1e-05 to 0.005 M, Ki(Glycerate 3-phosphate) 0.000421 ± 9.9e-05 M, concentration(Phosphate) 0.002 M, concentration(ATP) 0.002 M
Spinacia oleracea: 6-phosphofructo-2-kinase (EC 2.7.1.105), O64983. Source: Purification and properties of spinach leaf phosphofructokinase 2/fructose 2,6-bisphosphatase (PMID 3023092).
  D-Fructose 6-phosphate + ATP => D-Fructose 2,6-bisphosphate + ADP; tissue leaf; activated by Mg2+, Phosphate; inhibited by Phosphoenolpyruvate
  D-Fructose 6-phosphate + ATP => D-Fructose 2,6-bisphosphate + ADP; tissue leaf; activated by Mg2+, Phosphate; inhibited by 2-Phospho-D-glycerate
  ATP + D-Fructose 6-phosphate => D-Fructose 2,6-bisphosphate + ADP; tissue leaf; activated by Mg2+, Phosphate; inhibited by 2-Phospho-D-glycerate
  D-Fructose 6-phosphate + ATP => D-Fructose 2,6-bisphosphate + ADP; tissue leaf; activated by Mg2+, Phosphate; inhibited by Glycerate 3-phosphate
  ATP + D-Fructose 6-phosphate => ADP + D-Fructose 2,6-bisphosphate; tissue leaf; activated by Mg2+, Phosphate; inhibited by Glycerate 3-phosphate
  ATP + D-Fructose 6-phosphate => D-Fructose 2,6-bisphosphate + ADP; tissue leaf; activated by Mg2+, Phosphate; inhibited by Glycerone phosphate
  D-Fructose 6-phosphate + ATP => D-Fructose 2,6-bisphosphate + ADP; tissue leaf; activated by Phosphate, Mg2+; inhibited by Glycerone phosphate
  ATP + D-Fructose 6-phosphate => ADP + D-Fructose 2,6-bisphosphate; tissue leaf; activated by Phosphate, Mg2+; inhibited by 2-Phosphoglycolate
  D-Fructose 6-phosphate + ATP => D-Fructose 2,6-bisphosphate + ADP; tissue leaf; activated by Mg2+, Phosphate; inhibited by 2-Phosphoglycolate
  D-Fructose 6-phosphate + ATP => ADP + D-Fructose 2,6-bisphosphate; tissue leaf; activated by Phosphate, Mg2+; inhibited by Diphosphate
  D-Fructose 6-phosphate + ATP => D-Fructose 2,6-bisphosphate + ADP; tissue leaf; activated by Phosphate, Mg2+; inhibited by Diphosphate

Reaction: ATP + D-Fructose 6-phosphate <-> ADP + D-Fructose 2,6-bisphosphate (SABIO-RK)